Pathway figure: Scheme of coenzyme A synthesis
Paper: Metabolic Engineering Design Strategies for Increasing Acetyl-CoA Flux. Jason T. Ku, et al. Metabolites. 2020 Apr;10(4):166. PMC7240943, F4

Caption: Scheme of coenzyme A synthesis. The coenzyme A synthesis pathway is shadowed in blue. panK (also named as coaA) was the committed step for coenzyme synthesis, which is proposed to be expressed to increase both coenzyme A and acetyl-CoA concentration. Dashed arrows indicate multi-step reactions. Abbreviation: PEP, phosphoenolpyruvate.
